Schematic of a functional AmpC regulatory pathway in the absence of beta-lactams. (b) A functional AmpC regulatory pathway in the presence of beta-lactams and (c) potential dysfunctional upstream elements in a mutated AmpC pathway
Genomic analysis of Klebsiella aerogenes circulating in New Mexico. Leslie M. Huggins, et al. Microb Genom. 2026;12(2). PMC12958145, F6

(a) Schematic of a functional AmpC regulatory pathway in the absence of beta-lactams. (b) A functional AmpC regulatory pathway in the presence of beta-lactams and (c) potential dysfunctional upstream elements in a mutated AmpC pathway
